Sphingolipid metabolism in Arabidopsis thaliana (Mouse-ear cress)

Class: Sphingolipid metabolism

Member: Glucosamine inositolphosphorylceramide transferase 1, gene GINT1 (At5g04500), UniProt Q84WB7, EC 2.7.1.227
  an N-(2R-hydroxy-very-long-chain fatty acyl)-(R)-4-hydroxysphingoid base + a 1,2-diacyl-sn-glycero-3-phospho-(1D-myo-inositol) => a 1D-myo-inositol-1-phospho-N-[(R)-2-hydroxy-very-long-chain fatty acyl]-(R)-4-hydroxysphingoid base + a 1,2-diacyl-sn-glycerol [RHEA:64536] PMID:29760197
  Cofactors: Mn(2+)
  Location: Membrane; Multi-pass membrane protein
  Evidence for the pathway: experimental (PMID:29760197)
Member: Glycosylinositol phosphorylceramide mannosyl transferase 1, gene GMT1 (At3g55830), UniProt Q9LY62, EC 2.4.1.-
  Cofactors: Mn(2+)
  Location: Golgi apparatus membrane; Single-pass type II membrane protein
  Function: Mannosyl transferase (ManT) required for the biosynthesis of mannose-carrying glycosylinositol phosphorylceramides (GIPCs) (PubMed:27895225). Maybe involved in cell-cell adhesion that maintains the integrity of organs by providing mechanical strength and facilitating the movement of metabolites throughout the plant during development (PubMed:16045474). Prevents abscisic acid- (ABA-) mediated effects on development (e.g. cell size, flowering time, senescence). Probably implicated in beta-(1,4)-galactan biosynthesis thus being a cell-wall synthesis-related (CWSR) protein (PubMed:17426055, PubMed:20687615).
  Evidence for the pathway: experimental (PMID:27895225)
Member: Phosphatidylinositol:ceramide inositolphosphotransferase 2, gene IPCS2 (At2g37940), UniProt Q9SH93, EC 2.7.1.227
  an N-(2R-hydroxy-very-long-chain fatty acyl)-(R)-4-hydroxysphingoid base + a 1,2-diacyl-sn-glycero-3-phospho-(1D-myo-inositol) => a 1D-myo-inositol-1-phospho-N-[(R)-2-hydroxy-very-long-chain fatty acyl]-(R)-4-hydroxysphingoid base + a 1,2-diacyl-sn-glycerol [RHEA:64536] PMID:19001565
  Location: Golgi apparatus, trans-Golgi network membrane; Multi-pass membrane protein
  Evidence for the pathway: experimental (PMID:19001565)
Member: Inositol phosphorylceramide glucuronosyltransferase 1, gene IPUT1 (At5g18480), UniProt Q8GWB7, EC 2.4.1.17
  glucuronate acceptor + UDP-alpha-D-glucuronate = acceptor beta-D-glucuronoside + UDP + H(+) [RHEA:21032] PMID:25122154
  a 1D-myo-inositol-1-phospho-N-[(R)-2-hydroxy-very-long-chain fatty acyl]-(R)-4-hydroxysphingoid base + UDP-alpha-D-glucuronate = an alpha-D-glucuronosyl-(1<->6)-1D-myo-inositol-1-phospho-N-[(R)-2-hydroxy-very-long-chain fatty acyl]-(R)-4-hydroxysphingoid base + UDP + H(+) [RHEA:65576] PMID:25122154, PMID:27643972
  Cofactors: Mn(2+)
  Location: Golgi apparatus membrane; Multi-pass membrane protein
  Function: Mediates the transfer of glucuronic acid (GlcA) from UDP-GlcA to glycosyl inositol phosphorylceramides (GIPCs) (PubMed:25122154, PubMed:27643972). The formation of GIPCs sphingolipids is essential for pollen function, plant growth and defense (PubMed:25122154, PubMed:27643972). Required for global fitness (PubMed:27643972).
  Evidence for the pathway: experimental (PMID:27643972)
Member: Ceramide synthase LOH1, gene LOH1 (At3g25540), UniProt Q9LDF2, EC 2.3.1.-
  (4R)-hydroxysphinganine + a fatty acyl-CoA => an N-acyl-(4R)-4-hydroxysphinganine + CoA + H(+) [RHEA:35651] PMID:21666002, PMID:21883234, PMID:26635357
  hexacosanoyl-CoA + (4R)-hydroxysphinganine => N-hexacosanoyl-(4R)-hydroxysphinganine + CoA + H(+) [RHEA:33339] PMID:21666002, PMID:21883234, PMID:26635357
  tetracosanoyl-CoA + (4R)-hydroxysphinganine => N-tetracosanoyl-(4R)-hydroxysphinganine + CoA + H(+) [RHEA:33595] PMID:21666002, PMID:21883234, PMID:26635357
  Regulation: Inhibited by the mycotoxin fumonisin B(1), a sphingosine analog mycotoxins produced by pathogenic fungi (PubMed:26276842, PubMed:26635357). Repressed by divalent cation such as magnesium Mg(2+), copper Cu(2+), zinc Zn(2+), manganese Mn(2+), calcium Ca(2+) and cobalt Co(2+) (PubMed:26635357).
  Location: Endoplasmic reticulum membrane; Multi-pass membrane protein
  Evidence for the pathway: experimental (PMID:21666002, PMID:21883234, PMID:26635357)
Member: Ceramide synthase LOH2, gene LOH2 (At3g19260), UniProt Q9LJK3, EC 2.3.1.291
  a sphingoid base + hexadecanoyl-CoA => an N-hexadecanoyl-sphingoid base + CoA + H(+) [RHEA:61472] PMID:21666002, PMID:21883234, PMID:26635357
  sphinganine + hexadecanoyl-CoA => N-hexadecanoylsphinganine + CoA + H(+) [RHEA:36539] PMID:21666002, PMID:21883234, PMID:26635357
  sphing-4-enine + hexadecanoyl-CoA => N-hexadecanoylsphing-4-enine + CoA + H(+) [RHEA:36687] PMID:21666002, PMID:21883234, PMID:26635357
  sphinga-(4E,8E)-dienine + hexadecanoyl-CoA => N-hexadecanoylsphinga-(4E,8E)-dienine + CoA + H(+) [RHEA:65620] PMID:21666002, PMID:21883234, PMID:26635357
  sphinga-(4E,8Z)-dienine + hexadecanoyl-CoA => N-hexadecanoylsphinga-(4E,8Z)-dienine + CoA + H(+) [RHEA:65624] PMID:21666002, PMID:21883234, PMID:26635357
  Regulation: Inhibited by the mycotoxin fumonisin B(1), a sphingosine analog mycotoxins produced by pathogenic fungi (PubMed:26276842, PubMed:26635357). Activated by divalent cation such as magnesium Mg(2+), zinc Zn(2+), manganese Mn(2+) and calcium Ca(2+) (PubMed:26635357).
  Location: Endoplasmic reticulum membrane; Multi-pass membrane protein
  Evidence for the pathway: experimental (PMID:21666002, PMID:21883234, PMID:26635357)
Member: Ceramide synthase 1 LOH3, gene LOH3 (At1g13580), UniProt Q6NQI8, EC 2.3.1.-
  (4R)-hydroxysphinganine + a fatty acyl-CoA => an N-acyl-(4R)-4-hydroxysphinganine + CoA + H(+) [RHEA:35651] PMID:21666002, PMID:21883234, PMID:26635357
  a sphingoid base + tetracosanoyl-CoA => an N-tetracosanoyl-sphingoid base + CoA + H(+) [RHEA:65632] PMID:21666002, PMID:21883234, PMID:26635357
  (4R)-hydroxysphinganine + hexadecanoyl-CoA => N-hexadecanoyl-(4R)-hydroxysphinganine + CoA + H(+) [RHEA:64008] PMID:21666002, PMID:21883234, PMID:26635357
  (4R)-hydroxysphinganine + octadecanoyl-CoA => N-octadecanoyl-(4R)-hydroxysphinganine + CoA + H(+) [RHEA:64000] PMID:21666002, PMID:21883234, PMID:26635357
  (4R)-hydroxysphinganine + eicosanoyl-CoA => N-eicosanoyl-(4R)-hydroxysphinganine + CoA + H(+) [RHEA:65604] PMID:21666002, PMID:21883234, PMID:26635357
  docosanoyl-CoA + (4R)-hydroxysphinganine => N-docosanoyl-(4R)-hydroxysphinganine + CoA + H(+) [RHEA:65608] PMID:21666002, PMID:21883234, PMID:26635357
  hexacosanoyl-CoA + (4R)-hydroxysphinganine => N-hexacosanoyl-(4R)-hydroxysphinganine + CoA + H(+) [RHEA:33339] PMID:21666002, PMID:21883234, PMID:26635357
  tetracosanoyl-CoA + (4R)-hydroxysphinganine => N-tetracosanoyl-(4R)-hydroxysphinganine + CoA + H(+) [RHEA:33595] PMID:21666002, PMID:21883234, PMID:26635357
  tetracosanoyl-CoA + sphing-4-enine => N-tetracosanoyl-sphing-4-enine + CoA + H(+) [RHEA:37115] PMID:21666002, PMID:21883234, PMID:26635357
  sphinga-(4E,8Z)-dienine + tetracosanoyl-CoA => N-tetracosanoylsphinga-(4E,8Z)-dienine + CoA + H(+) [RHEA:65628] PMID:21666002, PMID:21883234, PMID:26635357
  sphinga-(4E,8E)-dienine + tetracosanoyl-CoA => N-tetracosanoylsphinga-(4E,8E)-dienine + CoA + H(+) [RHEA:65636] PMID:21666002, PMID:21883234, PMID:26635357
  (4R)-hydroxysphing-(8Z)-enine + tetracosanoyl-CoA => N-tetracosanoyl-(4R)-hydroxysphing-(8Z)-enine + CoA + H(+) [RHEA:65640] PMID:21666002, PMID:21883234, PMID:26635357
  (4R)-hydroxysphing-(8E)-enine + tetracosanoyl-CoA => N-tetracosanoyl-(4R)-hydroxysphing-(8E)-enine + CoA + H(+) [RHEA:65644] PMID:21666002, PMID:21883234, PMID:26635357
  Regulation: Inhibited by the mycotoxin fumonisin B(1), a sphingosine analog mycotoxins produced by pathogenic fungi (PubMed:26276842, PubMed:26635357). Repressed by divalent cation such as magnesium Mg(2+), copper Cu(2+), zinc Zn(2+), manganese Mn(2+), calcium Ca(2+) and cobalt Co(2+) (PubMed:26635357).
  Location: Endoplasmic reticulum membrane; Multi-pass membrane protein
  Function: Essential for plant growth, promotes cell division in root meristems (PubMed:21666002, PubMed:21883234, PubMed:26276842). Catalyzes the biosynthesis of ceramide sphingolipids with C(16) to C(28) fatty acids, structural membrane lipids involved in membrane trafficking (e.g. early endosomes) and cell polarity (e.g. polar auxin transport related proteins); active on a broad substrate spectrum, both regarding chain lengths of fatty acids and the sphingoid base, such as long-chain base (LCB) phytosphingosine (t18:0) (PubMed:21666002, PubMed:21883234, PubMed:26276842, PubMed:26635357). Mediates resistance to sphinganine-analog mycotoxins (SAMs, e.g. fumonisin B(1)) by restoring the sphingolipid biosynthesis (PubMed:26276842). Could salvage the transport of GPI-anchored proteins from the endoplasmic reticulum to the Golgi apparatus in ceramides-depleted cells after SAM exposure (By similarity). Contributes to hypoxic conditions tolerance (e.g. submergences), especially in the dark, by promoting the formation of very-long-chain (VLC) ceramide species (22:1, 24:1 and 26:1) and of VLC unsaturated ceramides, which are modulating CTR1-mediated ethylene signaling leading to endoplasmic reticulum (ER)-to-nucleus translocation of EIN2 and EIN3 (PubMed:25822663).
  Evidence for the pathway: experimental (PMID:21666002, PMID:21883234, PMID:26635357)
Member: Protein PHLOEM UNLOADING MODULATOR, gene PLM (At1g43580), UniProt Q9XIG2, EC 2.7.8.-
  Location: Membrane; Multi-pass membrane protein
  Function: Catalyzes the biosynthesis of sphingolipids with very long-chain fatty acid (VLCFA) (PubMed:31182845). Required for the formation of plasmodesmal cytoplasmic sleeve during the transition from type I to type II plasmodesmata to modulate post-sieve elements (SE) unloading and symplastic cell-to-cell molecular trafficking at the phloem pole pericycle (PPP)-endodermis interface in roots (PubMed:31182845).
  Evidence for the pathway: experimental (PMID:31182845)
